Relations of Homo sapiens STK3 in PhosphoSitePlus, through Pathway Commons

STK3 controls phosphorylation of ABL1 [PMID 15696159, 16888623, 18794806, 19643477, 19804365, 23186163 and 1 more]; LATS1 [PMID 9545236, 11278283, 15688006, 18328708, 21666719, 22389451 and 40 more]; MAP1LC3B [PMID 31857374, 34146484]; MOB1A [PMID 9545236, 11278283, 18212344, 18328708, 18362890, 18669648 and 38 more]; MOB1B [PMID 9545236, 11278283, 18212344, 18328708, 18669648, 18691976 and 30 more]; NEK2 [PMID 17197699, 21076410, 21857030, 22067460, 24719451, 27251275]; NR3C1 [PMID 33744286]; OBSCN [PMID 37079638]; PRKAA1 [PMID 12391032, 12944390, 14511394, 14532170, 14614828, 14985505 and 110 more]; PRKCA [PMID 17192257, 17494752, 18669648, 18691976, 19651622, 19690332 and 27 more]; SAV1 [PMID 18691976, 19369195, 20097925, 21712546, 21944251, 23186163 and 4 more]; SIK3 [PMID 14976552, 19369195, 22588126, 22617229, 23186163, 25850435 and 4 more]; STAT3 [PMID 35722967]; YAP1 [PMID 12535517, 16674116, 18565851, 18640976, 18669648, 19141641 and 175 more].
STK3 has its phosphorylation controlled by ABL1 [PMID 22590567]; AKT1 [PMID 19276368, 20086174, 20231902, 23186163, 23749302, 24719451 and 2 more]; CDK1 [PMID 18691976, 19276368, 19369195, 19651622, 20068231, 20097925 and 11 more]; MARK2 [PMID 18691976, 19369195, 20071362, 20097925, 21712546, 21723128 and 8 more]; PLK1 [PMID 18669648, 18691976, 19276368, 19369195, 19651622, 19690332 and 32 more].